CellML model: Noble_1962

Publication: PMID 14480151

This is the CellML description of Noble's 1962 mathematical model of Purkinje fibre action and pace-maker potentials. The equations formulated by Hodgkin and Huxley (1952) to describe the electrical activity of squid nerve have been modified to describe the action and pace-maker potentials of the Purkinje fibres of the heart.

Component environment
  values: t = 0 ms
Component membrane
  values: V = -85 mV, Cm = 12 microF
  d(V)/dt = (-(i_Na + i_K + i_L)) / Cm